Dasatinib laurylsulfate (USAN)
KEGG drug D12609

[Properties]
- Formula: C22H26ClN7O2S. C12H26O4S
- Exact mass: 753.3109
- Mol weight: 754.41

[Efficacy]
- Antineoplastic, Tyrosine kinase inhibitor

[Targets]
- BCR-ABL [HSA_VAR:25v1]
- KIT (CD117)
- SRC
- LCK
- YES1
- FYN
- EPHA2
- PDGFRB

[Metabolism]
- Enzyme: CYP3A4, FMO3, UGT

[Class]
- Antineoplastic
- DG01918  Tyrosine kinase inhibitor
- DG03161  BCR-ABL inhibitor
- Metabolizing enzyme substrate
- DG01633  CYP3A/CYP3A4 substrate
- DG02913  CYP3A4 substrate
- DG03306  FMO substrate
- DG02950  FMO3 substrate
- DG02924  UGT substrate

[Classification]
- Anatomical Therapeutic Chemical (ATC) classification > L ANTINEOPLASTIC AND IMMUNOMODULATING AGENTS > L01 ANTINEOPLASTIC AGENTS > L01E PROTEIN KINASE INHIBITORS > L01EA BCR-ABL tyrosine kinase inhibitors > L01EA02 Dasatinib
- Drug groups > Antineoplastic > DG01918  Tyrosine kinase inhibitor > DG03161  BCR-ABL inhibitor > DG00714  Dasatinib
- Drug groups > Metabolizing enzyme substrate > DG01633  CYP3A/CYP3A4 substrate > DG02913  CYP3A4 substrate > DG00714  Dasatinib
- Drug groups > Metabolizing enzyme substrate > DG03306  FMO substrate > DG02950  FMO3 substrate > DG00714  Dasatinib
- Drug groups > Metabolizing enzyme substrate > DG02924  UGT substrate > DG00714  Dasatinib
- Target-based classification of drugs > Protein kinases > Receptor tyrosine kinases (RTK) > PDGFR family > PDGFRB
- Target-based classification of drugs > Protein kinases > Receptor tyrosine kinases (RTK) > PDGFR family > KIT (CD117)
- Target-based classification of drugs > Protein kinases > Receptor tyrosine kinases (RTK) > EPH family > EPHA2
- Target-based classification of drugs > Protein kinases > Non-receptor tyrosine kinases > SRC family > SRC
- Target-based classification of drugs > Protein kinases > Non-receptor tyrosine kinases > SRC family > FYN
- Target-based classification of drugs > Protein kinases > Non-receptor tyrosine kinases > SRC family > LCK
- Target-based classification of drugs > Protein kinases > Non-receptor tyrosine kinases > SRC family > YES1
- Target-based classification of drugs > Protein kinases > Non-receptor tyrosine kinases > ABL family > BCR-ABL [HSA_VAR:25v1]
- Drug metabolizing enzymes and transporters [br08309.html] > Drug metabolizing enzymes

[Comment]
- ATC code: L01EA02
- Chemical structure group: DG00714
- Product (DG00714): D03658<JP> D06414<JP/US>

[Cross-references]
- CAS: 2398469-56-0
- PubChem: 497621022
